Extrinsic and intrinsic apoptotic pathways
Manipulating the apoptotic pathway: potential therapeutics for cancer patients. Darcy J P Bates, et al. Br J Clin Pharmacol. 2013 Sep;76(3):381-395. PMC3769666, Figure 1

The extrinsic and intrinsic apoptotic pathways. The extrinsic apoptotic pathway entails death ligands such as tumour necrosis factor-related apoptosis-inducing ligand (TRAIL) binding to and activating its cognate receptors (TRAIL-R1/DR4, TRAIL-R2/DR5). This complex then recruits tumour necrosis factor-associated death domain protein (TRADD) and the initiator caspase 8. In this death-inducing signalling complex (DISC), caspase 8 is auto-activated by proteolysis and released into the cytosol. This leads to activation of caspases 3/7 and subsequently apoptosis. The intrinsic apoptotic pathway can be triggered by internal stress signals (e.g. radiation/chemotherapy damage to DNA) or via death receptor activation and caspase 8-mediated cleavage of Bid. Cleaved Bid (tBid) and/or other pro-apoptotic Bcl-2 proteins induce translocation of Bax/Bak into the mitochondrial membrane, leading to cytosolic release of cytochrome c and the second mitochondria-derived activator of caspase (SMAC). Cytochrome c binds the adaptor proteins Apaf-1 and caspase 9 to form the apoptosome which activates caspase 9. This caspase further activates caspases 3/7, resulting in apoptosis. Bcl-2 and Bcl-XL can inhibit apoptosis by preventing release of cytochrome c from the mitochondria. The inhibitor of apoptosis (IAP) proteins (e.g. cIAP1/2, XIAP and survivin) block caspase activation further downstream. SMAC displaces these IAP proteins, thus promoting apoptosis. The lead clinical drugs for each target in the apoptotic pathway are shown (multicoloured)

Automatic matches of the figure's words to Homo sapiens gene names (unchecked): BID, TRADD, BAX, XIAP
